Malonyl-CoA biosynthesis in Illicium oligandrum (Star anise)

Class: Lipid metabolism

Sub-pathway: malonyl-CoA from acetyl-CoA
Step 1 of 1: Acetyl-coenzyme A carboxylase carboxyl transferase subunit beta, chloroplastic, gene accD, UniProt A6MMV3, EC 2.1.3.15
  N(6)-carboxybiotinyl-L-lysyl-[protein] + acetyl-CoA = N(6)-biotinyl-L-lysyl-[protein] + malonyl-CoA [RHEA:54728]
  Cofactors: Zn(2+)
  Location: Plastid, chloroplast stroma
  Function: Component of the acetyl coenzyme A carboxylase (ACC) complex. Biotin carboxylase (BC) catalyzes the carboxylation of biotin on its carrier protein (BCCP) and then the CO(2) group is transferred by the transcarboxylase to acetyl-CoA to form malonyl-CoA.
  Evidence for the pathway: by sequence model
